Mmgt1 (MGI:MGI:2384305)
GO-CAM causal activity model. Organism: Mus musculus.

Annotated activities:
- Mmgt1 has cobalt ion transmembrane transporter activity [direct assay: PMID 18057121]
- Mmgt1 has ferrous iron transmembrane transporter activity [direct assay: PMID 18057121]
- Mmgt1 has magnesium ion transmembrane transporter activity [direct assay: PMID 18057121]
- Mmgt1 acts causally upstream of or within cobalt ion transport [direct assay: PMID 18057121]
- Mmgt1 acts causally upstream of or within monoatomic cation transport [direct assay: PMID 18057121]
- Mmgt1 acts causally upstream of or within magnesium ion transport [direct assay: PMID 18057121]
- Mmgt1 acts causally upstream of or within iron ion transport [direct assay: PMID 18057121]
- Mmgt1 acts causally upstream of or within copper ion transport [direct assay: PMID 18057121]
- Mmgt1 has transmembrane transporter activity [direct assay: PMID 18057121]
Other statements:
- Mmgt1 (located in Golgi apparatus) [direct assay: PMID 18057121]
- Mmgt1 (located in cytoplasm) [direct assay: PMID 18057121]
- Mmgt1 (located in early endosome) [direct assay: PMID 18057121]
- Mmgt1 (located in plasma membrane) [direct assay: PMID 18057121]